MNXR131694: exo-alpha-sialidase

Reaction: N-acetyl-alpha-neuraminosyl-(2->3)-beta-D-galactosyl-(1->4)-D-glucose (MNXM1135181) + lactitol (MNXM1371212) + H(+) (MNXM1) = Sialyllactitol (MNXM169110) + beta-lactose (MNXM734837)
Mass and charge balanced.
Compounds:
- N-acetyl-alpha-neuraminosyl-(2->3)-beta-D-galactosyl-(1->4)-D-glucose (MNXM1135181; chebi:156068), C23H38NO19, charge -1, SMILES CC(=O)N[C@H]1[C@H]([C@H](O)[C@H](O)CO)O[C@@](O[C@H]2[C@@H](O)[C@@H](CO)O[C@@H](O[C@H]3[C@H](O)[C@@H](O)C(O)O[C@@H]3CO)[C@@H]2O)(C(=O)[O-])C[C@@H]1O
- lactitol (MNXM1371212; chebi:75323), C12H24O11, charge 0, SMILES OC[C@@H](O)[C@@H](O[C@@H]1O[C@H](CO)[C@H](O)[C@H](O)[C@H]1O)[C@H](O)[C@@H](O)CO
- H(+) (MNXM1; mnx:PROTON), H, charge 1, SMILES [H+]
- Sialyllactitol (MNXM169110; sabiorkM:28295), C23H41NO19, charge 0, SMILES CC(O)=N[C@H]1[C@H]([C@H](O)[C@H](O)CO)O[C@@](OC2[C@@H](O)[C@H](O[C@@H]([C@H](O)[C@@H](O)CO)[C@H](O)CO)O[C@H](CO)[C@@H]2O)(C(=O)O)C[C@@H]1O
- beta-lactose (MNXM734837; chebi:36218), C12H22O11, charge 0, SMILES OC[C@H]1O[C@@H](O[C@H]2[C@H](O)[C@@H](O)[C@H](O)O[C@@H]2CO)[C@H](O)[C@@H](O)[C@H]1O
EC numbers: 3.2.1.18 (exo-alpha-sialidase)

The same reaction in each source database:
- SABIO-RK 13030: Lactitol + 3'-Sialyllactose = Lactose + Sialyllactitol
